L-arginine biosynthesis in Salmonella gallinarum (strain 287/91 / NCTC 13346)

Class: Amino-acid biosynthesis

Regulator: Arginine repressor, gene argR (SG3250), UniProt B5REV8
  Location: Cytoplasm
  Function: Regulates arginine biosynthesis genes.

Sub-pathway: L-ornithine from N(2)-acetyl-L-ornithine (linear)
Step 1 of 1: Acetylornithine deacetylase, gene argE (SG3295), UniProt B5RF48, EC 3.5.1.16
  N(2)-acetyl-L-ornithine + H2O = L-ornithine + acetate [RHEA:15941]
  Cofactors: Zn(2+), Co(2+), glutathione
  Location: Cytoplasm
  Function: Catalyzes the hydrolysis of the amide bond of N(2)-acetylated L-amino acids. Cleaves the acetyl group from N-acetyl-L-ornithine to form L-ornithine, an intermediate in L-arginine biosynthesis pathway, and a branchpoint in the synthesis of polyamines.
  Evidence for the pathway: by sequence model

Sub-pathway: L-arginine from L-ornithine and carbamoyl phosphate
Step 3 of 3: Argininosuccinate lyase, gene argH (SG3292), UniProt B5RF45, EC 4.3.2.1
  2-(N(omega)-L-arginino)succinate = fumarate + L-arginine [RHEA:24020]
  Location: Cytoplasm
  Evidence for the pathway: by sequence model

Sub-pathway: N(2)-acetyl-L-ornithine from L-glutamate
Step 2 of 4: Acetylglutamate kinase, gene argB (SG3293), UniProt B5RF46, EC 2.7.2.8
  N-acetyl-L-glutamate + ATP = N-acetyl-L-glutamyl 5-phosphate + ADP [RHEA:14629]
  Location: Cytoplasm
  Function: Catalyzes the ATP-dependent phosphorylation of N-acetyl-L-glutamate.
  Evidence for the pathway: by sequence model
